A metabolic map for Vibrio cholerae (), produced by Pathway Tools
Biological Resource Centers and Systems Biology. Yufeng Wang, et al. Bioscience. ;59(2):113-125. PMC2783600, F5

A metabolic map for Vibrio cholerae (), produced by Pathway Tools. The complete map is on the left hand side of the figure. It contains many more pathways than actually occur in V. cholerae, but the other data used in network inference will constrain the pathways in the final model. In this representation, the pathways are represented discretely, meaning that the same enzymes can appear more than once in the map. This preserves the traditional textbook representation of the pathways. The circle on the right hand side shows that part of the map that includes the N-acetyl-D-glucosamine degradation pathway, which is traced by the green arrows. Enzymes are shown in red, substrates not in this pathway are in black, and substrates that are in the pathway are shown in green.

Text mining of the figure suggests these Homo sapiens genes: RORC, ATP6AP1
